Pathway: thiamine diphosphate biosynthesis
Organism: Flavobacterium johnsoniae (strain ATCC 17061 / DSM 2064 / JCM 8514 / BCRC 14874 / CCUG 350202 / NBRC 14942 / NCIMB 11054 / UW101) (Cytophaga johnsonae)

Class: Cofactor biosynthesis

Sub-pathway: thiamine phosphate from 4-amino-2-methyl-5-diphosphomethylpyrimidine and 4-methyl-5-(2-phosphoethyl)-thiazole
Step 1 of 1: Thiamine-phosphate synthase, gene thiE (Fjoh_1600), UniProt A5FJJ1, EC 2.5.1.3
  2-[(2R,5Z)-2-carboxy-4-methylthiazol-5(2H)-ylidene]ethyl phosphate + 4-amino-2-methyl-5-(diphosphooxymethyl)pyrimidine + 2 H(+) = thiamine phosphate + CO2 + diphosphate [RHEA:47844]
  2-(2-carboxy-4-methylthiazol-5-yl)ethyl phosphate + 4-amino-2-methyl-5-(diphosphooxymethyl)pyrimidine + 2 H(+) = thiamine phosphate + CO2 + diphosphate [RHEA:47848]
  4-methyl-5-(2-phosphooxyethyl)-thiazole + 4-amino-2-methyl-5-(diphosphooxymethyl)pyrimidine + H(+) = thiamine phosphate + diphosphate [RHEA:22328]
  Cofactors: Mg(2+)
  Function: Condenses 4-methyl-5-(beta-hydroxyethyl)thiazole monophosphate (THZ-P) and 2-methyl-4-amino-5-hydroxymethyl pyrimidine pyrophosphate (HMP-PP) to form thiamine monophosphate (TMP).
  Evidence for the pathway: by sequence model
